Curated chemical-gene interactions, Comparative Toxicogenomics Database
Organism: Cricetulus griseus

The compound results in decreased phosphorylation of protein:
- EEF2, EIF4EBP1, RPS6 (PMID 12071973)
- EIF4E (PMID 9545260)

The compound results in increased activity of protein:
- MAPKAPK2 (PMID 12071973)

Interactions in context:
- the compound inhibits the reaction [EIF4G1 protein binds to EIF4E protein] (PMID 12071973)
- the compound promotes the reaction [EIF4EBP1 protein binds to EIF4E protein] (PMID 12071973)
- [the compound results in decreased phosphorylation of EIF4EBP1 protein] promotes the reaction [EIF4EBP1 protein binds to EIF4E protein] (PMID 12071973)
- SB 203580 inhibits the reaction [the compound results in increased activity of MAPKAPK2 protein] (PMID 12071973)

Compound: Sorbitol (MeSH D013012)
